Automatic matches of the figure's words to Homo sapiens gene names (unchecked): TLR4, ERBB4, JAK2, STAT3
Automatic matches of the figure's words to Mus musculus gene names (unchecked): Erbb4, Jak2, ras, Stat3

Caption: Here we propose a model where in NRG amplifies the cholinergic anti-inflammatory pathway mediated by ACh and α7 nAChR during an inflammatory response. In panel A, we describe the possible signaling pathway responsible for the increased expression of α7nAChRs observed in microglia when treated with NRG. NRG signaling through ErbB4 activates Ras/Raf/ERK of the MAPK pathway which leads to cell survival, and in muscle has been shown to activate the N-box response elements associated with the transcription of AChRs. Also of importance to NRGs neuroprotective function is the activation of the p85 subunit of PI3K pathway, its downstream effector PKB/Akt, and Jak/STAT pathways [,,] (not shown); signaling mechanisms also involved in cell survival. In panel B, we describe the well established cholinergic anti-inflammatory pathway [modified from 38]. In response to inflammatory mediators, activation of the α7nAChR by its ligand ACh inhibits the synthesis of TNF-α by preventing the nuclear translocation of the p65 subunit of NF-κB. In addition, the activation of Jak2/STAT3 supports the synthesis of anti-inflammatory cytokine IL-10 and further attenuates TNF-α production by STAT3 action on IκK, NF-κB and p65. In panel C, we propose that in LPS-challenged microglia NRG acting in concert with ACh leads to increased reduction of TNF-α by inducing increased expression of α7nAChR and as such amplifying the cholinergic anti-inflammatory pathway by providing more receptors for ligand binding.
Paper: Neuregulin Upregulates Microglial α7 Nicotinic Acetylcholine Receptor Expression in Immortalized Cell Lines: Implications for Regulating Neuroinflammation. Malwina Mencel, et al. PLoS One. 2013;8(7):e70338. PMC3728089, F5
Pathway figure: Cholinergic anti-inflammatory pathway
